Organism: Proteus mirabilis

Sub-pathway: CoA from (R)-pantothenate
Step 4 of 5: Phosphopantetheine adenylyltransferase, gene coaD, UniProt Q8RSX4, EC 2.7.7.3
  (R)-4'-phosphopantetheine + ATP + H(+) = 3'-dephospho-CoA + diphosphate [RHEA:19801]
  Cofactors: Mg(2+)
  Location: Cytoplasm
  Function: Reversibly transfers an adenylyl group from ATP to 4'-phosphopantetheine, yielding dephospho-CoA (dPCoA) and pyrophosphate.
  Evidence for the pathway: by sequence model

Pathway: coenzyme A biosynthesis (cofactor biosynthesis) in Proteus mirabilis.
